MNXR162012: Phospholipid: diacylglycerol acyltransferase (16:0/16:1(9Z)/16:0)

Reaction: 1,2-Diacyl-sn-glycerol(16:0/16:1(9Z)) (MNXM1091511) + Phosphatidylcholine(14:0/16:0) (MNXM1093703) = 1-14:0-2-lysophosphatidylcholine (MNXM1091648) + Triacylglycerol (16:0/16:1(9Z)/16:0) (MNXM1094176)
Not balanced or not checked.
Compounds:
- 1,2-Diacyl-sn-glycerol(16:0/16:1(9Z)) (MNXM1091511; biggM:12dgr1601619Z)
- Phosphatidylcholine(14:0/16:0) (MNXM1093703; biggM:pc140160)
- 1-14:0-2-lysophosphatidylcholine (MNXM1091648; biggM:1agpc140)
- Triacylglycerol (16:0/16:1(9Z)/16:0) (MNXM1094176; biggM:tag1601619Z160)

The same reaction in each source database:
- BiGG PLDAGAT_PALM_HDE_PALM_PC_1_c (Phospholipid: diacylglycerol acyltransferase (16:0/16:1(9Z)/16:0)): 1-14:0-2-lysophosphatidylcholine + Triacylglycerol (16:0/16:1(9Z)/16:0) = 1,2-Diacyl-sn-glycerol(16:0/16:1(9Z)) + Phosphatidylcholine(14:0/16:0)
